aculene D + L-prolyl-[peptidyl-carrier protein] = aculene B + holo-[peptidyl-carrier protein]
Rhea reaction RHEA:65104

Participants:
- aculene D: CHEBI:155910; formula C14H20O2, charge 0; SMILES CCC1=CC(=O)[C@]2(C)[C@@H]1CC=C(C)C[C@@H]2O
- L-prolyl-[peptidyl-carrier protein]: GENERIC:14109; reactive part O-(S-L-prolylpantetheine-4'-phosphoryl)serine residue betaine (CHEBI:138622)
- aculene B [aculene B(1+)]: CHEBI:155913; formula C19H28NO3, charge 1; SMILES CCC1=CC(=O)[C@@]2(C)[C@@H](OC(=O)[C@@H]3CCC[NH2+]3)CC(C)=CC[C@H]12
- holo-[peptidyl-carrier protein]: GENERIC:11480; reactive part O-(pantetheine-4'-phosphoryl)-L-serine residue (CHEBI:64479)
Reaction SMILES (left to right): [H][C@]12CC=C(C)C[C@H](O)[C@]1(C)C(=O)C=C2CC.*N[C@@H](COP(=O)([O-])OCC(C)(C)[C@@H](O)C(=O)NCCC(=O)NCCSC(=O)[C@@H]1CCC[NH2+]1)C(*)=O>>[H][C@]12CC=C(C)C[C@H](OC(=O)[C@@H]3CCC[NH2+]3)[C@]1(C)C(=O)C=C2CC.*N[C@@H](COP(=O)([O-])OCC(C)(C)[C@@H](O)C(=O)NCCC(=O)NCCS)C(*)=O
Status: approved, chemically balanced.

Enzymes curated in Swiss-Prot (1 proteins, 1 organisms):
- Aspergillus aculeatus (strain ATCC 16872 / CBS 172.66 / WB 5094): aneE, Thiohydrolase aneE (A0A1L9WUI4; physiological direction left-to-right; experimental; PMID:31618514)

Literature: PMID:31618514
